# Manganese-dependent ADP-ribose/CDP-alcohol diphosphatase (gene ADPRM, UniProt A7YY53, BMDBP00133)

Organism: Bos taurus
Type: enzyme
EC: 3.6.1.16, 3.6.1.53
General function: Involved in ADP-ribose diphosphatase activity
Specific function: Hydrolyzes ADP-ribose, IDP-ribose, CDP-glycerol, CDP-choline and CDP-ethanolamine, but not other non-reducing ADP-sugars or CDP-glucose. May be involved in immune cell signaling as suggested by the second-messenger role of ADP-ribose, which activates TRPM2 as a mediator of oxidative/nitrosative stress (By similarity).

## Associated metabolites
Magnesium; Adenosine diphosphate ribose; Zinc; ADP; Citicoline; CDP; Phosphorylcholine